Drug: Metoclopramide hydrochloride (USP)
KEGG drug D05008
Also called: Metoclopramide monohydrochloride monohydrate; Clopra (TN); Reglan (TN)

Properties:
* Formula: C14H22ClN3O2. HCl. H2O
* Exact mass: 353.1273
* Mol weight: 354.27

Efficacy:
* Anti-emetic, Prokinetic, Dopamine D2 receptor antagonist

Diseases:
* Gastroesophageal reflux

Targets:
* DRD2

Pathways of the targets:
* Neuroactive ligand-receptor interaction (hsa04080)
* Dopaminergic synapse (hsa04728)

Metabolism:
* Enzyme: CYP2D6

Interactions:
* CYP inhibition: CYP2D6

Class:
* Neuropsychiatric agent
* DG01478  Dopamine antagonist
* DG01474  Dopamine D2-receptor antagonist
* Gastrointestinal agent
* DG01763  Propulsive
* DG01489  5-HT3-receptor antagonist
* DG01762  Antiemetic
* DG01783  Benzamide type antiemetic
* Metabolizing enzyme substrate
* DG01644  CYP2D6 substrate
* Metabolizing enzyme inhibitor
* DG01645  CYP2D6 inhibitor

Products:
* METOCLOPRAMIDE (A-S Medication Solutions), METOCLOPRAMIDE (ANI Pharmaceuticals), METOCLOPRAMIDE (ANI Pharmaceuticals), METOCLOPRAMIDE (ATLANTIC BIOLOGICALS CORP.), METOCLOPRAMIDE (ATLANTIC BIOLOGICALS CORP.), METOCLOPRAMIDE (American Health Packaging), METOCLOPRAMIDE (American Health Packaging), METOCLOPRAMIDE (AvKARE), METOCLOPRAMIDE (Avenacy), METOCLOPRAMIDE (Bryant Ranch Prepack), METOCLOPRAMIDE (Bryant Ranch Prepack), METOCLOPRAMIDE (Bryant Ranch Prepack), METOCLOPRAMIDE (Bryant Ranch Prepack), METOCLOPRAMIDE (Bryant Ranch Prepack), METOCLOPRAMIDE (Bryant Ranch Prepack), METOCLOPRAMIDE (Bryant Ranch Prepack), METOCLOPRAMIDE (Bryant Ranch Prepack), METOCLOPRAMIDE (Cardinal Health 107), METOCLOPRAMIDE (Cardinal Health 107), METOCLOPRAMIDE (Cardinal Health 107), METOCLOPRAMIDE (Cardinal Health 107), METOCLOPRAMIDE (Fresenius Kabi USA), METOCLOPRAMIDE (Genus Lifesciences), METOCLOPRAMIDE (HF Acquisition Co LLC), METOCLOPRAMIDE (HF Acquisition Co LLC), METOCLOPRAMIDE (HF Acquisition Co LLC), METOCLOPRAMIDE (Heritage Pharmaceuticals Inc. d/b/a Avet Pharmaceuticals), METOCLOPRAMIDE (Hospira), METOCLOPRAMIDE (Hospira), METOCLOPRAMIDE (Ipca Laboratories Limited), METOCLOPRAMIDE (Medical Purchasing Solutions), METOCLOPRAMIDE (Medical Purchasing Solutions), METOCLOPRAMIDE (Medical Purchasing Solutions), METOCLOPRAMIDE (Mylan Institutional), METOCLOPRAMIDE (NCS HealthCare of KY), METOCLOPRAMIDE (Northwind Health Company), METOCLOPRAMIDE (NuCare Pharamceuticals), METOCLOPRAMIDE (NuCare Pharmaceuticals), METOCLOPRAMIDE (NuCare Pharmaceuticals), METOCLOPRAMIDE (NuCare Pharmaceuticals), METOCLOPRAMIDE (NuCare Pharmaceuticals), METOCLOPRAMIDE (PAI Holdings), METOCLOPRAMIDE (Preferred Pharmaceuticals), METOCLOPRAMIDE (ProPharma Distribution), METOCLOPRAMIDE (Proficient Rx LP), METOCLOPRAMIDE (REMEDYREPACK), METOCLOPRAMIDE (REMEDYREPACK), METOCLOPRAMIDE (REMEDYREPACK), METOCLOPRAMIDE (Redpharm Drug), METOCLOPRAMIDE (Safecor Health LLC), METOCLOPRAMIDE (ScieGen Pharmaceuticals), METOCLOPRAMIDE (Teva Parenteral Medicines), METOCLOPRAMIDE (Teva Parenteral Medicines), METOCLOPRAMIDE (Teva Pharmaceuticals USA), METOCLOPRAMIDE HYDROCHLORIDE (Chartwell Governmental & Specialty RX), METOCLOPRAMIDE HYDROCHLORIDE (Chartwell RX), METOCLOPRAMIDE HYDROCHLORIDE (Lupin Pharmaceuticals)

Classification:
* Anatomical Therapeutic Chemical (ATC) classification > A ALIMENTARY TRACT AND METABOLISM > A03 DRUGS FOR FUNCTIONAL GASTROINTESTINAL DISORDERS > A03F PROPULSIVES > A03FA Propulsives > A03FA01 Metoclopramide
* USP drug classification > Antiemetics > Antiemetics, Other > Metoclopramide
* USP drug classification > Gastrointestinal Agents > Gastrointestinal Agents, Other > Metoclopramide
* Drug groups > Neuropsychiatric agent > DG01478  Dopamine antagonist > DG01474  Dopamine D2-receptor antagonist > DG00055  Metoclopramide
* Drug groups > Gastrointestinal agent > DG01763  Propulsive > DG00055  Metoclopramide
* Drug groups > Gastrointestinal agent > DG01489  5-HT3-receptor antagonist > DG00055  Metoclopramide
* Drug groups > Gastrointestinal agent > DG01762  Antiemetic > DG01783  Benzamide type antiemetic > DG00055  Metoclopramide
* Drug groups > Metabolizing enzyme substrate > DG01644  CYP2D6 substrate > DG00055  Metoclopramide
* Drug groups > Metabolizing enzyme inhibitor > DG01645  CYP2D6 inhibitor > DG00055  Metoclopramide
* Target-based classification of drugs > G Protein-coupled receptors > Rhodopsin family > Dopamine > DRD2
* Drug metabolizing enzymes and transporters [br08309.html] > Drug metabolizing enzymes
* Pharmacogenomic biomarkers [br08341.html] > Polymorphisms and mutations affecting drug response

Comment:
* Benzamide derivative
* ATC code: A03FA01
* Chemical structure group: DG00055
* Product (DG00055): D00726<JP> D02213<JP> D05008<US>

Cross-references:
* CAS: 54143-57-6
* PubChem: 47206735
* ChEBI: 6899
* LigandBox: D05008
* NIKKAJI: J1.592.759C
